1,2-dihexadecanoyl-sn-glycero-3-phospho-(1D-myo-inositol-5-phosphate) (cpd41338) in ModelSEED biochemistry

formula C41H77O16P2, charge -3; SMILES CCCCCCCCCCCCCCCC(=O)OC[C@H](COP(=O)([O-])O[C@H]1[C@H](O)[C@@H](OP(=O)([O-])[O-])[C@H](O)[C@@H](O)[C@H]1O)OC(=O)CCCCCCCCCCCCCCC; InChIKey SZPQTEWIRPXBTC-LNNNXZRXSA-K

Synonyms: (2R)-2,3-bis(hexadecanoyloxy)propyl (1R,2R,3R,4R,5S,6R)-2,3,4,6-tetrahydroxy-5-(phosphonatooxy)cyclohexyl phosphate; 1,2-dihexadecanoyl-sn-glycero-3-phospho-(1D-myo-inositol-5-phosphate)(3-)

ChEBI 84968

Formed in:
- H2O + 1,2-dihexadecanoyl-sn-glycero-3-phospho-(1D-myo-inositol-3,5-phosphate) => Phosphate + 1,2-dihexadecanoyl-sn-glycero-3-phospho-(1D-myo-inositol-5-phosphate) (rxn52127)
Consumed in:
- GTP + 1,2-dihexadecanoyl-sn-glycero-3-phospho-(1D-myo-inositol-5-phosphate) <=> GDP + H+ + 1,2-dihexadecanoyl-sn-glycero-3-phospho-(1D-myo-inositol-4,5-bisphosphate) (rxn54000)
- ATP + 1,2-dihexadecanoyl-sn-glycero-3-phospho-(1D-myo-inositol-5-phosphate) <=> ADP + H+ + 1,2-dihexadecanoyl-sn-glycero-3-phospho-(1D-myo-inositol-4,5-bisphosphate) (rxn54003)